Prostacyclin receptor (gene PTGIR, UniProt P43119, HMDBP02751, locus 19q13.3); also called PGI receptor, PGI2 receptor, Prostaglandin I2 receptor, Prostanoid IP receptor

Organism: Homo sapiens
Type: enzyme
Location: Cell membrane; Multi-pass membrane protein
General function: Involved in G-protein coupled receptor protein signaling pathway
Specific function: Receptor for prostacyclin (prostaglandin I2 or PGI2). The activity of this receptor is mediated by G(s) proteins which activate adenylate cyclase
Domains: 7tm_1 (PF00001)

Associated metabolites
Prostaglandin I2; Treprostinil (PMID 20622039, 18574748, 15163595, 11752352); Iloprost (PMID 11792366, 1375507, 17257398, 17273558, 2456096, 15163595, 20395700, 19683911, 19475782)

Pathways
Intracellular Signalling Through Prostacyclin Receptor and Prostacyclin (SMP00354)

Gene Ontology
Component: cell part; integral to membrane; intrinsic to membrane; membrane part
Process: g-protein coupled receptor protein signaling pathway; cell surface receptor linked signaling pathway; signaling pathway; signaling

References
PMID 15489334, PMID 7512962, PMID 7514139, PMID 7923647, PMID 7665161, PMID 11895442, PMID 12488443, PMID 15194446